Possible Homo sapiens genes, matched automatically to the figure's text: EGFR, MTOR, GRB2, STAT3
Possible Mus musculus genes, matched automatically to the figure's text: Egfr, Mtor, ci, Grb2, ras, Stat3

Caption: RAS mutation leads to aberrant activation of the RAS pathway leading to a cluster of other pathway activations involved in tumorigenesis (created with biorender.com).
Paper: Role of RAS signaling in ovarian cancer. Lubna Therachiyil, et al. F1000Res. 2022;11:1253. PMC9669513, F2
Pathway figure: Effect of oncogenic activation of RAS signaling in OC
